Polyphosphoinositide phosphatase (FIG4, YNL325C, UniProt P42837); also called Factor-induced gene 4 protein, Phosphatidylinositol 3,5-bisphosphate 5-phosphatase

Organism: Saccharomyces cerevisiae S288C
EC: 3.1.3.-
Location: Vacuole membrane; Peripheral membrane protein.
General function: Involved in phosphoric ester hydrolase activity
Specific function: The PI(3,5)P2 regulatory complex regulates both the synthesis and turnover of phosphatidylinositol-3,5-bisphosphate (PtdIns(3,5)P2). Major enzyme required for hyperosmotic shock- induced turnover of PtdIns(3,5)P2 and requires VAC14 for this function. In vivo, mediates turnover of PtdIns(3,5)P2 at the vacuole membrane necessary for vacuolar size control. In vitro, catalyzes the removal of phosphate from the fifth hydroxyl of the myo-inositol ring of phosphatidylinositol-3,5-bisphosphate

Reactions
water + 1-phosphatidyl-1D-myo-inositol 3,5-bisphosphate <=> phosphate + 1-phosphatidyl-1D-myo-inositol 3-phosphate + hydron

Metabolites
hydron; water; phosphate

References
PMID 11950935, PMID 7645347, PMID 9169873, PMID 14528018, PMID 14562106, PMID 16492811, PMID 17572665, PMID 19037259, PMID 18653468, PMID 18407956